Possible Homo sapiens genes, matched automatically to the figure's text: SLC7A11, GPX4, GCLC, GSS

Caption: Role of GPX4 in lipid peroxidation. Polyunsaturated fatty acids (PUFAs) are major components of cell membrane phospholipid bilayers and are susceptible to oxidative damage that produces the toxic lipid oxidation product PLOOH. In contrast, membrane system xc− is a heterodimeric complex composed of SLC7A11 and SLC3A2, which mediates cystine uptake into cells that is followed by GSH synthesis via the GCLC-GSS pathway. GSH is a co-factor in the catalytic cycle of GPX4 that detoxifies PLOOH to the lipid alcohol PLOH. Therefore, the pharmacological inhibition of GCLC, SLC7A11, and GPX4 using indicated small-molecular compounds can promote or enhance lipid peroxidation.
Paper: GPX4 in cell death, autophagy, and disease. Yangchun Xie, et al. Autophagy. 2023;19(10):2621-2638. PMC10472888, F3
Pathway figure: GPX4 in cell death, autophagy, and disease
